Regulated operon: ysdB
Organism: Bacillus subtilis 168
Source: DBTBS 4.1

Genes
Genes Synonyms Direction Genome position Function COG ID
ysdB
+ 2951490..2951882

 

Operon evidence: upstream and downstream genes are on the opposite strand
Reference: Huang X, et al. (1999), Wipat A, et al. (1996)

Promoters

Binding factor Regulation Location Absolute position Binding seq.(cis-element) Experimental evidence
SigW Promoter -39:+4 2951419..2951461 AAAAGTGAAACCTTTTTCTATGCTTTTCGTATTACATCAGATC Huang X, et al. (1999): S1
Cao M, et al. (2002): AR

Terminator

Terminator sequence Absolute position Position from stop codon Free energy [kcal/mol] Downstream of
GAAGAGCGTTAAACGCTTTTCTGCTTTTTAT
     >>>>   <<<<
2951876..2951886
-6..4
-4.8
ysdB
